A KEGG ortholog group

Functional classification
- KEGG Orthology (KO) > Brite Hierarchies > Protein families: genetic information processing > Transcription factors
- Transcription factors > Eukaryotic type > Basic helix-loop-helix (bHLH) > Tal/Twist/Atonal/Hen, Pancreatic factors

The ortholog described above: class B basic helix-loop-helix protein 4/5
KEGG ortholog K09086
Symbol: BHLHB4_5, BETA

Genes in model organisms
- Homo sapiens (human): BHLHE23, BHLHE22
- Mus musculus (house mouse): Bhlhe23, Bhlhe22
- Drosophila melanogaster (fruit fly): Oli
- Rattus norvegicus (rat): Bhlhe22, Bhlhe23
- Danio rerio (zebrafish): bhlhe22, bhlhe23

References
- Bramblett DE et al. BHLHB4 is a bHLH transcriptional regulator in pancreas and brain that marks the dimesencephalic boundary. Genomics 79:402-12 (2002) doi:10.1006/geno.2002.6708
